MNXR206417: reaction in the MetaNetX namespace

Reaction: D-glucuronate (MNXM1105765) + probenecid (MNXM95638) = Probenecid Acyl Beta-D-Glucuronide (MNXM1560733) + H2O (WATER)
Mass and charge balanced.

The same reaction in each source database:
- VMH PROB_GLC_GLCAASE: Water + Probenecid Acyl Beta-D-Glucuronide => h + D-glucuronate + Probenecid
- VMH PROB_GLC_GLCAASEe: Water + Probenecid Acyl Beta-D-Glucuronide => D-glucuronate + h + Probenecid
- VMH PROB_GLC_GLCAASEepp: Water + Probenecid Acyl Beta-D-Glucuronide => D-glucuronate + h + Probenecid
